TRBV5-4 (Homo sapiens): relations recorded in Comparative Toxicogenomics Database
This database curates links between chemicals and genes. Its gene-to-gene pairs are inferred by rule, often only because both genes are linked to the same chemical, so the cited papers may not show a direct effect.

TRBV5-4 is affected by CGP 52608 [PMID 28238834]; aflatoxin B1 [PMID 22100608]; mercury dibromide [PMID 26272509]; phenylmercury acetate [PMID 26272509]; valproic acid [PMID 26272509].
TRBV5-4 is in a complex with RORA.